Ppp1ca (MGI:MGI:103016)
Organism: Mus musculus
Type: Gene Ontology causal activity model

Annotated activities:
- Ppp1ca acts causally upstream of or within lung development (results in development of lung) [PMID 15042703]
- Ppp1ca acts causally upstream of or within protein dephosphorylation [PMID 14640981]
- Ppp1ca acts causally upstream of or within regulation of translation [PMID 7736790]
- Ppp1ca acts causally upstream of or within positive regulation of extrinsic apoptotic signaling pathway in absence of ligand [PMID 12115603]
- Ppp1ca acts causally upstream of or within glycogen metabolic process [PMID 7736790]
- Ppp1ca acts causally upstream of or within branching morphogenesis of an epithelial tube [PMID 15042703]
- Ppp1ca has phosphoprotein phosphatase activity [PMID 14580336]
- Ppp1ca has protein binding; input Pcdh1 [PMID 15905963]
- Ppp1ca has protein binding; input Bcl2l2 [PMID 12115603]
- Ppp1ca has protein binding; input Pcdh11x [PMID 15905963]
- Ppp1ca has protein binding; input Pcdh9 [PMID 15905963]
- Ppp1ca has protein binding; input Tbc1d13 [PMID 14640981]
- Ppp1ca has protein binding; input Ppp1r3g; occurs in liver [PMID 21471512]
- Ppp1ca has protein binding; input Pcdh7 [PMID 15905963]
- Ppp1ca has protein binding; input Ppp1r3c [PMID 21471512]
- Ppp1ca has protein binding; input Bcl2l1 [PMID 12115603]
- Ppp1ca has protein binding; input Ppp1r1a [PMID 14966518]
- Ppp1ca has protein serine/threonine phosphatase activity [PMID 14640981]
Other statements:
- Ppp1ca (located in cytoplasm (part of epithelial cell; part of lung)) [PMID 15042703]
- Ppp1ca (located in cytoplasm (part of hepatocyte)) [PMID 21471512]
- Ppp1ca (located in cytoplasm (part of mesenchymal stem cell; part of lung)) [PMID 15042703]
- Ppp1ca (located in cytoplasm) [PMID 9882488]
- Ppp1ca (located in nucleoplasm (part of epithelial cell of lung; part of left lung epithelium)) [PMID 15042703]
- Ppp1ca (located in nucleoplasm (part of right lung epithelium; part of epithelial cell of lung)) [PMID 15042703]
- Ppp1ca (located in nucleoplasm) [PMID 9882488]
- Ppp1ca (located in nucleus (part of hepatocyte)) [PMID 21471512]